Molecular Dynamics of Cytokine Interactions and Signalling of Mesenchymal Stem Cells Undergoing Directed Neural-like Differentiation
Molecular Dynamics of Cytokine Interactions and Signalling of Mesenchymal Stem Cells Undergoing Directed Neural-like Differentiation. Jerran Santos, et al. Life (Basel). 2022 Mar;12(3):392. PMC8948714, F4

Gene ontology interaction network of the ClueGO analysis of clustered cytokines within each GO node for biological process interaction and signalling pathway analysis involved in the treated cells. Node sizes are relative to the number of proteins in the dataset identified in that GO. Coloured nodes and labels present important GO terms in-network. Red nodes indicate GO related to cell regulation and differentiation, yellow glial cell activation and neuroinflammatory response, dark blue nodes regulation of cascades, green nodes regulation of negative inflammatory response and epithelial cells, purple nodes positive regulation of phosphatidylinositol 3 kinase signalling, light blue nodes positive regulation of peptidyl-tyrosine phosphyrylation, orange nodes negative regulation of endothelial cell proliferation.
